Pathway figure: Intestinal stem cell within gut homeostasis: Focusing on its interplay with gut microbiota and the regulating pathways
Paper: The role of intestinal stem cell within gut homeostasis: Focusing on its interplay with gut microbiota and the regulating pathways. Haoming Luo, et al. Int J Biol Sci. 2022;18(13):5185-5206. PMC9379405, F5
Automatic matches of the figure's words to Homo sapiens gene names (unchecked): FURIN, NEDD4, NUMB, HES1, HES5, NCSTN, CCND3

Caption: The Notch signaling pathway in ISC regulation. The Notch signaling receptor is a single transmembrane protein with functional extracellular (NECD), transmembrane (TM) and intracellular (NICD) structural domains. Delta and Senate families are ligands for Notch. First, the Notch receptor is sheared and glycosylated within the Golgi of the recipient cell, followed by S1 cleavage with TM-NICD. Endosomes transfer processed receptors to the plasma membrane, where it binds to the ligand via Deltex regulation and NUMB inhibition. Secondly, TACE (TNF-ADAM: metalloproteinase convertase) shears NECD away from the TM-NICD structural domain when it binds to the ligand (S2 cleavage). Lastly, NECD-linked ligands form a complex. In signal-receiving cells, NICD is released from the TM by-secretase (S3 cleavage), resulting in nuclear translocation, binding to the CSL transcription factor complex and allowing transcription of traditional Notch target genes.
